A KEGG ortholog group

Pathways
  Protein processing in endoplasmic reticulum (map04141)

Functional classification
  KEGG Orthology (KO) > Brite Hierarchies > Protein families: genetic information processing > Chaperones and folding catalysts
  Chaperones and folding catalysts > Other chaperones and cochaperones > Others

This ortholog is hsp70-interacting protein.
KEGG ortholog K09562
Symbol: HSPBP1, FES1

Genes in model organisms
  Homo sapiens (human): HSPBP1
  Mus musculus (house mouse): Hspbp1
  Drosophila melanogaster (fruit fly): CG10973
  Saccharomyces cerevisiae (budding yeast): FES1
  Arabidopsis thaliana (thale cress): Fes1A, AT3G51980, Fes1B, Fes1C
  Rattus norvegicus (rat): Hspbp1
  Danio rerio (zebrafish): hspbp1
  Schizosaccharomyces pombe (fission yeast): fes1
  Oryza sativa japonica (Japanese rice): 4332391, 4334611, 4347551

References
  Raynes DA and Guerriero V Jr. Inhibition of Hsp70 ATPase activity and protein renaturation by a novel Hsp70-binding protein. J Biol Chem 273:32883-8 (1998) PMID:9830037
  Alberti S et al. The cochaperone HspBP1 inhibits the CHIP ubiquitin ligase and stimulates the maturation of the cystic fibrosis transmembrane conductance regulator. Mol Biol Cell 15:4003-10 (2004) doi:10.1091/mbc.E04-04-0293
  Kabani M et al. HspBP1, a homologue of the yeast Fes1 and Sls1 proteins, is an Hsc70 nucleotide exchange factor. FEBS Lett 531:339-42 (2002) doi:10.1016/S0014-5793(02)03570-6
